Reaction catalysed:
- L-dopa + O2 + H2O + H(+) = 3,4-dihydroxyphenylacetaldehyde + H2O2 + NH4(+) + CO2
Rhea reactions: L-dopa + O2 + H2O + H(+) = 3,4-dihydroxyphenylacetaldehyde + H2O2 + NH4(+) + CO2 (RHEA:55524)
Cofactors recorded on its proteins: pyridoxal 5'-phosphate (6)

Swiss-Prot proteins (6 in 6 organisms):
- Aedes aegypti (Yellowfever mosquito) (Culex aegypti): AAEL010734 (Q16S21)
- Arabidopsis thaliana (Mouse-ear cress): ELI5 (Q8RY79)
- Drosophila lebanonensis (Fruit fly) (Scaptodrosophila lebanonensis): amd (O96569)
- Drosophila melanogaster (Fruit fly): amd (P18486)
- Drosophila simulans (Fruit fly): amd (P81893)
- Petroselinum crispum (Parsley) (Petroselinum hortense): AAS (Q06086)

This is EC 4.1.1.107, 3,4-dihydroxyphenylacetaldehyde synthase.
Class: Lyases (EC 4.-.-.-) > Carbon-carbon lyases (EC 4.1.-.-) > Carboxy-lyases (EC 4.1.1.-)
Comments:
- The enzyme, isolated from the mosquito Aedes aegypti, catalyzes the production of 3,4-dihydroxylphenylacetaldehyde directly from L-dopa.
- Dopamine is not formed as an intermediate (cf. EC 4.1.1.28).
- The enzyme is specific for L-dopa and does not react with other aromatic amino acids with the exception of a low activity with alpha-methyl-L-dopa.
